Potassium Cyanide
Caenorhabditis elegans, Comparative Toxicogenomics Database, MeSH D011190

Interactions in context:
- CYSL-2 protein results in decreased susceptibility to Potassium Cyanide (PMID 23805000)
- EGL-9 gene mutant form results in decreased susceptibility to Potassium Cyanide (PMID 23805000)
- HIF-1 affects the susceptibility to Potassium Cyanide (PMID 23805000)
